Kinetic measurements of one enzymatic reaction
Thermus thermophilus: ADP-ribose diphosphatase (EC 3.6.1.13), TTHA0528 (Q5SKW5). Source: Molecular mechanism of the Thermus thermophilus ADP-ribose pyrophosphatase from mutational and kinetic studies (PMID 15981998).
  - forward direction; rate law Michaelis-Menten; recombinant; pH 7.63, 25 °C; concentration(unknown compound) 5e-08 to 1e-07 M, Km(GDPribose) 0.0011 ± 0.00013 M, kcat/Km(GDPribose) 3240 M^-1 s^-1, kcat 3.57 ± 0.16 s^-1, concentration(GDPribose) 0 to 0.005 M

Reaction: H2O + GDPribose <-> D-Ribose 5-phosphate + GMP (SABIO-RK)